Fuentealb2016 - Genome-scale metabolic reconstruction (iPF215) of Piscirickettsia salmonis LF-89 (BioModels MODEL1610250000): 2-biomasa ARN
Organism: Piscirickettsia salmonis
1 reaction and 11 genes.

1. RNA transcription (rxn13784_c0)
   0.93408 UTP + 0.55144 CTP + 0.64512 GTP + 0.98054 ATP => RNA transcription  (cytoplasm)
   Genes: (((((((((0000000.0.peg.1130 and 0000000.0.peg.1263) and 0000000.0.peg.1320) and 0000000.0.peg.1444) and 0000000.0.peg.1598) and 0000000.0.peg.1706) and 0000000.0.peg.226) and 0000000.0.peg.227) and 0000000.0.peg.258) and 0000000.0.peg.264) and 0000000.0.peg.510